MS4A2: pathway-derived functional interactions
Reactome functional interaction network. Organism: Homo sapiens.

- MS4A2 acts on [activation, same reaction] VAV1.
- MS4A2 acts on [activation] CBL, CBLB, FER, GAB2, GRB2, HCLS1, ITK, LAT, LAT2, LCP2, NFATC2, PIK3CA, PIK3R1, PLA2G4A, PLCG1, PLD2, PTK2, SHC1, SOS1, SPHK1.
- MS4A2 acts on and is acted on by [activation] KLRG1, PTPN11.
- MS4A2 inhibits (-) [inhibition] FOS, JUN, RAF1.
- MS4A2 inhibits (-) and is acted on by [activation, inhibition] HRAS, MAPK8.
- MS4A2 is acted on by [activation, inhibition] BTK.
- MS4A2 is acted on by [expression control] POU2F1, POU2F2.
- MS4A2 is functionally linked, without direction, to [same complex, shared input] DOK1, FCGR2B, FYN, IGHE, IGHV, IGHV1-2, IGHV1-46, IGHV1-69, IGHV2-5, IGHV2-70, IGHV3-11, IGHV3-13, IGHV3-23, IGHV3-30, IGHV3-33, IGHV3-48, IGHV3-53, IGHV3-7, IGHV3-9, IGHV4-34, IGHV4-39, IGHV4-59, IGHV7-81, IGKC, IGKV1-12, IGKV1-16, IGKV1-17, IGKV1-33, IGKV1-39, IGKV1-5, IGKV1D-12, IGKV1D-16, IGKV2-29, IGKV2-30, IGKV2D-28, IGKV2D-30, IGKV2D-40, IGKV3-11, IGKV3-15, IGKV3-20, IGKV3D-20, IGKV4-1, IGKV5-2, IGLC1, IGLC2, IGLC3, IGLC6, IGLC7, IGLV, IGLV1-40, IGLV1-44, IGLV1-47, IGLV1-51, IGLV2-11, IGLV2-14, IGLV2-23, IGLV2-8, IGLV3-1, IGLV3-19, IGLV3-21, IGLV3-25, IGLV3-27, IGLV6-57, IGLV7-43, INPP5D, LYN, RASA1, SYK, V1-11, V1-13, V1-16, V1-20, V1-3, V1-5, V1-7, V1-9, V2-11, V2-15, V2-17, V2-19, V2-8, V3-2, V3-3, V3-4, V4-1, V4-2, V4-6, V5-1, V5-4, V5-6, WIPF1.
- MS4A2 is functionally linked, without direction, to [same complex] FCER1A, FCER1G.